NAGLU (Homo sapiens): relations recorded in Recon X
The pairs below are inferred automatically from reactions and complexes. Any citations are for those, not for the pair itself.

NAGLU catalyses a step that precedes the step catalysed by GUSB [PMID 1783617, 3468507, 3924735, 3987656, 7680524, 8111413 and 6 more]; IDUA [PMID 1783617, 1946389, 2470345, 8776591, 8993162].
NAGLU controls production of aldehydo-N-acetyl-D-glucosamine [PMID 1783617, 8776591, 8993162, 16151907].